One subsystem of Sco-GEM, a genome-scale metabolic model of Streptomyces coelicolor A3(2): 1 reaction.
The model file names no subsystems; reactions are grouped by the subsystem or pathway that their identifiers have in BiGG, VMH, KEGG or MetaCyc, so a group may be only a fragment of its pathway.

- L-1-Pyrroline-3-hydroxy-5-carboxylate + H2O + H+ ⇌ L-4-Hydroxyglutamate semialdehyde in the cytoplasm. L-1-Pyrroline-3-hydroxy-5-carboxylate spontaneous conversion to L-4-Hydroxyglutamate semialdehyde, spontaneous (no gene).

Subsystem: Glyoxylate Biosynthesis